MNXR152522: reaction in the MetaNetX namespace

Reaction: UDP (MNXM1102128) + H(+) (MNXM1) + Dihydrozeatin-O-glucoside (MNXM740844) = UDP-alpha-D-glucose (MNXM1364019) + Dihydrozeatin (MNXM1371433)
Mass and charge balanced.
Compounds:
- UDP (MNXM1102128; chebi:58223), C9H11N2O12P2, charge -3, SMILES O=C1C=CN([C@@H]2O[C@H](COP(=O)([O-])OP(=O)([O-])[O-])[C@@H](O)[C@H]2O)C(=O)N1
- H(+) (MNXM1; mnx:PROTON), H, charge 1, SMILES [H+]
- Dihydrozeatin-O-glucoside (MNXM740844; chebi:80499), C16H25N5O6, charge 0, SMILES CC(CCNC1=NC=NC2=C1N=CN2)CO[C@@H]1O[C@H](CO)[C@@H](O)[C@H](O)[C@H]1O
- UDP-alpha-D-glucose (MNXM1364019; chebi:58885), C15H22N2O17P2, charge -2, SMILES O=C1C=CN([C@@H]2O[C@H](COP(=O)([O-])OP(=O)([O-])O[C@H]3O[C@H](CO)[C@@H](O)[C@H](O)[C@H]3O)[C@@H](O)[C@H]2O)C(=O)N1
- Dihydrozeatin (MNXM1371433; keggC:C02029), C10H15N5O, charge 0, SMILES C[C@H](CO)CCNC1=C2N=CNC2=NC=N1
EC numbers: 2.4.1.-

The same reaction in each source database:
- KEGG R08076: Dihydrozeatin + UDP-glucose <=> Dihydrozeatin-O-glucoside + UDP
